7-methylthioheptylhydroximate (cpd26638) in ModelSEED biochemistry

formula C8H16NOS2, charge -1, mass 207.0; SMILES CSCCCCCCC([S-])=NO; InChIKey GLRIWFRUUABTJT-UHFFFAOYSA-M

Synonyms: (Z)-N-hydroxy-7-(methylsulfanyl)heptimidothioate; (E)-N-hydroxy-7-(methylsulfanyl)heptimidothioate; (E)-omega-(methylsulfanyl)heptyl-thiohydroximate; (Z)-omega-(methylsulfanyl)heptyl-thiohydroximate

MetaCyc CPDQT-413

Formed in:
- H2O + 7-methylthioheptylhydroximoyl-cysteinylglycine <=> H+ + L-Serylglycine + 7-methylthioheptylhydroximate (rxn21831)
- H2O + S-7-methylthioheptylhydroximoyl-L-cysteine => NH3 + Pyruvate + H+ + 7-methylthioheptylhydroximate (rxn27043, EC 4.4.1.-)
Consumed in:
- 7-methylthioheptylhydroximate + UDP-GLUCOSE => UDP + 6-methylthiohexyldesulfoglucosinolate (rxn27050, EC 2.4.1.195)
- UDP-glucose + 7-methylthioheptylhydroximate => UDP + 6-methylthiohexyldesulfoglucosinolate (rxn37541, EC 2.4.1.195)